Organism: Bordetella bronchiseptica RB50
Source: RegPrecise 3
Regulator type: Transcription factor
Regulation mode: repressor
Size: 3 genes in 2 operons
Method: comparative genomics reconstruction; positions are relative to the first gene's start codon

Regulated operons:
- rpoH. Site: TTAGCACTCGATTGCGTGGAGTGCTAA at -36 (score 7.4). Genes: rpoH (BB4835): Heat shock response RNA polymerase sigma factor RpoH (Sigma 32).
- groS-groL. Site: TTAGCACTCGTCGCCGGTGAGTGCTAA at -91 (score 7.9). Genes: groS (BB0963): Heat shock protein 60 family co-chaperone GroES; groL (BB0962): Heat shock protein 60 family chaperone GroEL.

Regulon: HrcA regulon
Biological process: Heat shock response
Effector: Heat shock
Regulator family: HrcA
Regulator locus tag: BB3939
Regulog: HrcA - Alcaligenaceae
